EC 6.5.1.8: 3'-phosphate/5'-hydroxy nucleic acid ligase (BRENDA) (part 1 of 2)
Reaction: (ribonucleotide)n-2',3'-cyclophosphate + 5'-hydroxy-(ribonucleotide)m + GTP + H2O = (ribonucleotide)n+m + GMP + diphosphate
Class: Ligases > Forming phosphoric-ester bonds > Ligases that form phosphoric-ester bonds (only sub-subclass identified to date)
Synonyms: 3'-P RNL, MXAN_0280, MXAN_4982, RNA-splicing ligase, rtcB, Rtcb-1, RtcB1, tRNA-splicing ligase
MetaCyc pathways: tRNA splicing II

Tanaka, N.; Shuman, S. RtcB is the RNA ligase component of an Escherichia coli RNA repair operon (2011), J. Biol. Chem., 286, 7727-7731.
Organisms: Escherichia coli
Protein: rtcB (P46850)
Substrates and products: (ribonucleotide)n-2',3'-cyclophosphate + 5'-hydroxy-(ribonucleotide)m + GTP + H2O -> (ribonucleotide)n+m + GMP + diphosphate (substrate mimicks the broken tRNAGlu(UUC) anticodon stem-loop generated by Kluyveromyces lactis gamma-toxin, leaving 2',3'-cyclic phosphate and 5'-OH ends; product: overall reaction); RtcB seals broken tRNA-like stem-loop structures with 2',3'-cyclic phosphate and 5'-OH ends to form a splice junction with a 2'-OH, 3',5'-phosphodiester
Subunits: monomer (1 * 45000, SDS-PAGE)
Molecular weight: 45000 Da (gel fitlration)
Cloning: exprression in Escherichia coli

Desai, K.K.; Raines, R.T. tRNA ligase catalyzes the GTP-dependent ligation of RNA with 3-phosphate and 5-hydroxyl termini (2012), Biochemistry, 51, 1333-1335.
Organisms: Pyrococcus furiosus
Protein: rtcB (Q8U0H4)
Substrates and products: (ribonucleotide)n-2',3'-cyclophosphate + 5'-hydroxy-(ribonucleotide)m + GTP + H2O -> (ribonucleotide)n+m + GMP + diphosphate (product: overall reaction); (ribonucleotide)n-2',3'-cyclophosphate + H2O -> (ribonucleotide)n-3'-phosphate; (ribonucleotide)n-3'-(5'-diphosphoguanosine) + 5'-hydroxy-(ribonucleotide)m -> (ribonucleotide)n+m + GMP; 5'-guanosyl [RNA ligase]-Ntau-phosphono-L-histidine + (ribonucleotide)n-3'-phosphate -> (ribonucleotide)n-3'-(5'-diphosphoguanosine) + [RNA ligase]-L-histidine; GTP + [RNA ligase]-L-histidine -> 5'-guanosyl [RNA ligase]-Ntau-phosphono-L-histidine + diphosphate; three-step mechanism for catalysis of the ligation of 3'-P and 5'-OH RNA termini by RtcB. In the activation step, cleavage of the phosphoanhydride bond between the alpha and beta phosphoryl groups of GTP occurs during transfer of GMP to the 3'-P terminus of an RNA strand to form a guanylylate-activated intermediate. In the cyclization step, the 2'-OH on the terminal ribose attacks the GMP-activated 3'-P to generate a 2',3'-cyclic phosphate and release GMP. In the ligation step, the 5'-OH terminus of a second RNA strand attacks the cyclic phosphate to form a 3',5'-phosphodiester bond
Metals and ions: Mn2+ (absolutely required); Zn2+ cannot replace Mn2+
Function: physiological function (enzyme catalyzes the GTP-dependent ligation of RNA with 3'-phosphate and 5'-hydroxyl termini. RtcB can ligate RNA cleaved by RNA endonucleases, which generate 2',3'-cyclic phosphate and then 3'-phosphate termini on one strand, and a 5'-hydroxyl terminus on another strand)
Variants: C98A (mutation in predicted metal-binding site, loss of activity)
Cloning: expression in Escherichia coli
Names used: rtcB; tRNA-splicing ligase

Desai, K.K.; Bingman, C.A.; Phillips, G.N.; Raines, R.T. Structures of the noncanonical RNA ligase RtcB reveal the mechanism of histidine guanylylation (2013), Biochemistry, 52, 2518-2525.
Organisms: Pyrococcus furiosus
Protein: rtcB (Q8U0H4)
Metals and ions: Mn2+ (prior to binding GTP, a single manganese ion is bound to RtcB)
Crystal structure: three structures of RtcB complexes that capture snapshots along the entire guanylylation pathway. RtcB in complex with Mn(II) and GTP analogue guanosine 5'-(alpha-thio)-triphosphate shows that Mn1 is poised to stabilize the pentavalent transition state of guanylylation while a second manganese ion (Mn2) is coordinated to a nonbridging oxygen of the gamma-phosphoryl group. The diphosphate leaving group of 5'-(alpha-thio)-triphosphate is oriented apically to His404 with the epsilon nitrogen poised for in-line attack on the alpha phosphorus atom. The structure of RtcB in complex with 5'-(alpha-thio)-triphosphate also reveals the network of hydrogen bonds that recognize GTP and shows significant conformational changes accompanying the binding of the cofactor. A structure of the enzymic histidine-GMP intermediate depicts the end of the guanylylation pathway
Cloning: expression in Escherichia coli
Names used: rtcB; tRNA-splicing ligase

Poothong, J.; Tirasophon, W.; Kaufman, R. Functional analysis of the mammalian RNA ligase for IRE1 in the unfolded protein response (2017), Biosci. Rep., 37, BSR20160574.
Organisms: Escherichia coli, Homo sapiens
Protein: RTCB (Q9Y3I0) [Homo sapiens]
Function: physiological function (upon ER stress, HAC1/XBP1 undergoes exon/intron-specific excision by inositol requiring enzyme 1 to remove an intron and liberate the 5' and 3' exons, which are ligated by tRNA ligase. Expression of RtcB alone in a Saccharomyces cerevisiae tRNA ligase mutant strain inefficiently complements HAC1/XBP1 splicing and the RtcB cofactor archease is required to promote enzymatic activity of RtcB to catalyse RNA ligation) [Homo sapiens]; physiological function (upon ER stress, HAC1/XBP1 undergoes exon/intron-specific excision by inositol requiring enzyme 1 to remove an intron and liberate the 5' and 3' exons, which are ligated by tRNA ligase. Expression of RtcB in a Saccharomyces cerevisiae tRNA ligase mutant strain is able to complement HAC1/XBP1 splicing) [Escherichia coli]
Source tissue: HeLa cell [Homo sapiens]
Subunits: x * 55000, SDS-PAGE [Homo sapiens]
Molecular weight: 55000 Da (x * 55000, SDS-PAGE) [Homo sapiens]
Cloning: expression in Saccharomyces cerevisiae [Escherichia coli, Homo sapiens]
Names used: rtcB [Escherichia coli, Homo sapiens]

Kosmaczewski, S.G.; Edwards, T.J.; Han, S.M.; Eckwahl, M.J.; Meyer, B.I.; Peach, S.; Hesselberth, J.R.; Wolin, S.L.; Hammarlund, M. The RtcB RNA ligase is an essential component of the metazoan unfolded protein response (2014), EMBO Rep., 15, 1278-1285.
Organisms: Caenorhabditis elegans
Protein: rtcb-1 (P90838)
Substrates and products: (ribonucleotide)n-3'-phosphate + 5'-hydroxy-(ribonucleotide)m + GTP -> (ribonucleotide)n+m + GMP + diphosphate (product: overall reaction, RtcB is required for ligation of endogenous intron-containing pre-tRNAs)
Function: physiological function (RtcB ligates the xbp-1 mRNA during the IRE-1 branch of the unfolded protein response. Without RtcB, protein stress results in the accumulation of unligated xbp-1 mRNA fragments, defects in the unfolded protein response, and decreased lifespan. RtcB also ligates endogenous pre-tRNA halves, and RtcB mutants have defects in growth and lifespan that can be bypassed by expression of pre-spliced tRNAs. Animals that lack RtcB have defects that are independent of tRNA maturation and the unfolded protein response)
Names used: Rtcb-1

Maughan, W.P.; Shuman, S. Characterization of 3-phosphate RNA ligase paralogs RtcB1, RtcB2, and RtcB3 from Myxococcus xanthus highlights DNA and RNA 5'-phosphate capping activity of RtcB3 (2015), J. Bacteriol., 197, 3616-3624.
Organisms: Myxococcus xanthus, Myxococcus xanthus DK 1622
Protein: MXAN_4982 (Q1D2I5), MXAN_0280 (Q1DFL2) [Myxococcus xanthus, Myxococcus xanthus DK 1622]
Substrates and products: (ribonucleotide)n-3'-phosphate + GTP -> ? + GMP (substrate is a 20-mer HORNAp; product: RtcB1 efficiently converts the linear substrate to a circular RNA species as a consequence of intramolecular ligation plus multimers) [Myxococcus xanthus, Myxococcus xanthus DK 1622]; (ribonucleotide)n-3'-phosphate + GTP -> ? + GMP (substrate is a 20-mer HORNAp; product: RtcB2 efficiently converts the linear substrate to a circular RNA species as a consequence of intramolecular ligation plus multimers. Isoform Rtcb2 is 5fold less effectively than isoform RtcB1) [Myxococcus xanthus, Myxococcus xanthus DK 1622]; isoform Rtcb1 displays DNA ligase and DNA 3'-capping activities on a 12-mer pDNAp strand [Myxococcus xanthus, Myxococcus xanthus DK 1622]; isoform Rtcb2 displays DNA ligase and DNA 3'-capping activities on a 12-mer pDNAp strand [Myxococcus xanthus, Myxococcus xanthus DK 1622]
Subunits: x * 48000, SDS-PAGE [Myxococcus xanthus]
Molecular weight: 48000 Da (x * 48000, SDS-PAGE) [Myxococcus xanthus]
Cloning: exprression in Escherichia coli [Myxococcus xanthus]
Names used: MXAN_0280 [Myxococcus xanthus]; MXAN_4982 [Myxococcus xanthus]; RtcB1 [Myxococcus xanthus]

Tanaka, N.; Meineke, B.; Shuman, S. RtcB, a novel RNA ligase, can catalyze tRNA splicing and HAC1 mRNA splicing in vivo (2011), J. Biol. Chem., 286, 30253-30257.
Organisms: Escherichia coli
Protein: rtcB (P46850)
Substrates and products: (ribonucleotide)n-2',3'-cyclophosphate + 5'-hydroxy-(ribonucleotide)m + GTP + H2O -> (ribonucleotide)n+m + GMP + diphosphate (substrate mimicks the broken tRNAGlu(UUC) anticodon stem-loop generated by Kluyveromyces lactis gamma-toxin, leaving 2',3'-cyclic phosphate and 5'-OH ends; product: overall reaction); (ribonucleotide)n-3'-phosphate + 5'-hydroxy-(ribonucleotide)m + GTP -> (ribonucleotide)n+m + GMP + diphosphate (product: overall reaction, substrate 5'-hydroxy-(ribonucleotide)m can be composed of all ribonucleotides or all deoxynucleotides); (ribonucleotide)n-3'-phosphate + 5'-phospho-(ribonucleotide)m + GTP -> (ribonucleotide)n+m + GMP + diphosphate (product: overall reaction)
Metals and ions: Mn2+ (required); Mg2+ cannot substitute for Mn2+
Function: physiological function (RtcB is able in vivo to complement growth of yeast cells that lack the endogenous healing/sealing-type tRNA ligase Trl1. RtcB also protects yeast Trl1 mutant cells against a fungal ribotoxin that incises the anticodon loop of cellular tRNAs. RtcB can replace Trl1 as the catalyst of HAC1 mRNA splicing during the unfolded protein response)
Variants: C78A (almost complete loss of activity); C78S (complete loss of activity); D75A (almost complete loss of activity); D75E (complete loss of activity); D75N (complete loss of activity); H168A (almost complete loss of activity); H168N (complete loss of activity); H168Q (complete loss of activity); H185A (activity is severely impaired); H280A (active, protein is able to complement a Saccharomyces cerevisiae Trl1 mutant); H337A (almost complete loss of activity); H337N (complete loss of activity); H337Q (complete loss of activity); K298A (activity is severely impaired); N167A (activity is severely impaired); R189A (almost complete loss of activity); R189A (activity is severely impaired); R341A (almost complete loss of activity)
Cloning: expression in Saccharomyces cerevisiae

Tanaka, N.; Chakravarty, A.K.; Maughan, B.; Shuman, S. Novel mechanism of RNA repair by RtcB via sequential 2',3'-cyclic phosphodiesterase and 3'-phosphate/5'-hydroxyl ligation reactions (2011), J. Biol. Chem., 286, 43134-43143.
Organisms: Escherichia coli
Protein: rtcB (P46850)
Substrates and products: (ribonucleotide)n-2',3'-cyclophosphate + H2O -> (ribonucleotide)n-3'-phosphate; (ribonucleotide)n-3'-(5'-diphosphoguanosine) + 5'-hydroxy-(ribonucleotide)m -> (ribonucleotide)n+m + GMP; 5'-guanosyl [RNA ligase]-Ntau-phosphono-L-histidine + (ribonucleotide)n-3'-phosphate -> (ribonucleotide)n-3'-(5'-diphosphoguanosine) + [RNA ligase]-L-histidine; GTP + [RNA ligase]-L-histidine -> 5'-guanosyl [RNA ligase]-Ntau-phosphono-L-histidine + diphosphate
Function: physiological function (RtcB ligates 3'-monophosphate and 5'-OH ends and has an intrinsic 2',3'-cyclic phosphodiesterase activity. The 2',3'-cyclic phosphodiesterase and ligase reactions both require manganese and are abolished by mutation of the RtcB active site. RtcB executes a unique two-step pathway of strand joining whereby the 2',3'-cyclic phosphodiester end is hydrolyzed to a 3'-monophosphate, which is then linked to the 5'-OH end to form the splice junction. The energy for the 3'-phosphate ligase activity is provided by GTP)

Lu, Y.; Liang, F.X.; Wang, X. A synthetic biology approach identifies the mammalian UPR RNA ligase RtcB (2014), Mol. Cell, 55, 758-770.
Organisms: Mus musculus
Protein: Rtcb (Q99LF4)
Function: physiological function (RtcB as the primary unfolded protein response RNA ligase. In RtcB knockout cells, unconventional XBP1 mRNA splicing is defective during ER stress. The RNA ligase activity of RtcB is directly required for the splicing of XBP1 mRNA)
Localisation: endoplasmic reticulum (a subset of RtcB is associated with the endoplasmic reticulum); nuclear envelope (a subset of RtcB is associated with the nuclear envelope)

Chakravarty, A.K.; Shuman, S. The sequential 2',3'-cyclic phosphodiesterase and 3'-phosphate/5'-OH ligation steps of the RtcB RNA splicing pathway are GTP-dependent (2012), Nucleic Acids Res., 40, 8558-8567.
Organisms: Escherichia coli
Protein: rtcB (P46850)
Substrates and products: (ribonucleotide)n-2',3'-cyclophosphate + 5'-hydroxy-(ribonucleotide)m + GTP + H2O -> (ribonucleotide)n+m + GMP + diphosphate (substrate for ligation is a 20mer RNA strand with 5'-OH and 2',3'-cyclic phosphate ends; product: overall reaction); 5'-guanosyl [RNA ligase]-NT-phosphono-L-histidine + (ribonucleotide)n-3'-phosphate -> (ribonucleotide)n-3'-(5'-diphosphoguanosine) + [RNA ligase]-L-histidine (product: RtcB transfers GMP to the RNA 3'-phosphate end); GTP + [RNA ligase]-L-histidine -> 5'-guanosyl [RNA ligase]-NT-phosphono-L-histidine + diphosphate; sealing of a 2',3'-cyclic phosphate end by RtcB requires GTP, is contingent on formation of the RtcBGMP adduct, and involves a kinetically valid RNA(3')pp(5')G intermediate. RtcB catalyzes the hydrolysis of a 2',3'-cyclic phosphate to a 3'-phosphate at a rate that is at least as fast as the rate of ligation. NTP requirement for ligation is satisfied by GTP and 6-O-methyl guanosine triphosphate and inosine triphosphate. 6-chloropurine ribonucleoside triphosphate, 2-aminopurine ribonucleoside triphosphate and ATP are inactive
Metals and ions: Mn2+ (absolutely required, assay at 2 mM)
Function: physiological function (RtcB guanylylation precedes the cyclic phosphodiesterase and 3'-phosphate ligase steps of the RNA splicing pathway)
Variants: H337A (His337 is the site covalent guanylylation of RtcB, mutant is inactive)

Desai, K.K.; Cheng, C.L.; Bingman, C.A.; Phillips, G.N.; Raines, R.T. A tRNA splicing operon: Archease endows RtcB with dual GTP/ATP cofactor specificity and accelerates RNA ligation (2014), Nucleic Acids Res., 42, 3931-3942.
Organisms: Pyrococcus horikoshii, Pyrococcus horikoshii DSM 12428
Protein: rtcB (O59245) [Pyrococcus horikoshii, Pyrococcus horikoshii DSM 12428]
Substrates and products: (ribonucleotide)10-3'-phosphate + 5'-hydroxy-(ribonucleotide)10 + dGTP -> (ribonucleotide)20 + dGMP + diphosphate (in the absence of Archease, RtcB-catalyzed RNA ligation proceeds efficiently with GTP and substantially less efficiently with dGTP and ITP. Inclusion of Archease in ligation reaction mixtures enables efficient utilization of GTP, dGTP, ATP or ITP) [Pyrococcus horikoshii, Pyrococcus horikoshii DSM 12428]; (ribonucleotide)10-3'-phosphate + 5'-hydroxy-(ribonucleotide)10 + GTP -> (ribonucleotide)20 + GMP + diphosphate (in the absence of Archease, RtcB-catalyzed RNA ligation proceeds efficiently with GTP and substantially less efficiently with dGTP and ITP. Inclusion of Archease in ligation reaction mixtures enables efficient utilization of GTP, dGTP, ATP or ITP) [Pyrococcus horikoshii, Pyrococcus horikoshii DSM 12428]; (ribonucleotide)10-3'-phosphate + 5'-hydroxy-(ribonucleotide)10 + ITP -> (ribonucleotide)20 + IMP + diphosphate (in the absence of Archease, RtcB-catalyzed RNA ligation proceeds efficiently with GTP and substantially less efficiently with dGTP and ITP. Inclusion of Archease in ligation reaction mixtures enables efficient utilization of GTP, dGTP, ATP or ITP) [Pyrococcus horikoshii, Pyrococcus horikoshii DSM 12428]
kcat: 0.00018 s-1 for (ribonucleotide)10-3'-phosphate (pH 7.0, 70°C, ligation reaction) [Pyrococcus horikoshii]; 0.00055 s-1 for (ribonucleotide)10-3'-phosphate (pH 7.0, 70°C, presence of archease, ligation reaction) [Pyrococcus horikoshii]
Function: physiological function (archease and RtcB from Pyrococcus horikoshii function in tandem, with Archease altering the catalytic properties of the RNA ligase. Catalytic concentrations of archease are sufficient to activate RtcB, and Archease accelerates both the RNA 3'-P guanylylation and ligation steps. Archease can alter the NTP specificity of RtcB such that ATP, dGTP or ITP is used efficiently. RtcB variants that have inactivating substitutions in the guanine-binding pocket can be rescued by the addition of archease. Substitution of the archease metal-binding residues drastically reduces archease-dependent activation of RtcB) [Pyrococcus horikoshii]

Temmel, H.; Mueller, C.; Sauert, M.; Vesper, O.; Reiss, A.; Popow, J.; Martinez, J.; Moll, I. The RNA ligase RtcB reverses MazF-induced ribosome heterogeneity in Escherichia coli (2017), Nucleic Acids Res., 45, 4708-4721.
Organisms: Escherichia coli
Substrates and products: (truncated 16S rRNA)-3'-phosphate + 5'-hydroxy-RNA43 + GTP -> 16S rRNA + GMP + diphosphate (endoribonuclease MazF, the toxin component of the toxin-antitoxin module mazEF, specifically cleaves the 16S rRNA of 70S ribosomes at an ACA site located at positions 15001502. Thereby, the ribosome loses a 3'-terminal 16S rRNA fragment of 43 nucleotides. RNA ligase RtcB catalyzes the religation of the truncated 16S rRNA present in specialized ribosomes. Thereby their ability to translate canonical mRNAs is fully restored)
Expression: up-regulated (RtcB mRNA is processed by endoribonuclease MazF and selectively translated during stress)

Englert, M.; Sheppard, K.; Aslanian, A.; Yates, J.R.; Soell, D. Archaeal 3-phosphate RNA splicing ligase characterization identifies the missing component in tRNA maturation (2011), Proc. Natl. Acad. Sci. USA, 108, 1290-1295.
Organisms: Methanopyrus kandleri, Methanopyrus kandleri DSM 6324, Pyrobaculum aerophilum, Pyrobaculum aerophilum DSM 7523, Pyrococcus horikoshii, Pyrococcus horikoshii DSM 12428
Protein: rtcB (Q8TUS2) [Methanopyrus kandleri, Methanopyrus kandleri DSM 6324]; rtcB (Q8ZY09) [Pyrobaculum aerophilum, Pyrobaculum aerophilum DSM 7523]; rtcB (O59245) [Pyrococcus horikoshii, Pyrococcus horikoshii DSM 12428]
Substrates and products: (ribonucleotide)n-2',3'-cyclophosphate + 5'-hydroxy-(ribonucleotide)m -> (ribonucleotide)n+m (generation of substrate by cleavage of the intron-containing pre-tRNA with the Methanocaldococcus jannaschii tRNA splicing endonuclease) [Pyrococcus horikoshii, Pyrococcus horikoshii DSM 12428]; (ribonucleotide)n-2',3'-cyclophosphate + 5'-hydroxy-(ribonucleotide)m -> (ribonucleotide)n+m (generation of substrate by cleavage of the intron-containing pre-tRNA with the Methanocaldococcus jannaschii tRNA splicing endonuclease; product: RtcB-catalyzed ligation incorporates the phosphate of the cyclic phosphate into the phosphodiester bond. ATP or GTP is not required) [Pyrobaculum aerophilum, Pyrobaculum aerophilum DSM 7523]
Metals and ions: Zn2+ (required) [Pyrobaculum aerophilum]; Zn2+ (required, assay at 0.5 mM) [Pyrococcus horikoshii]
Variants: C100A (inactive for ligation reaction) [Pyrobaculum aerophilum]; H205A (inactive for ligation reaction) [Pyrobaculum aerophilum]; H236A (inactive for ligation reaction) [Pyrobaculum aerophilum]
Subunits: monomer (1 * 55000, SDS-PAGE) [Pyrococcus horikoshii, Methanopyrus kandleri, Pyrobaculum aerophilum]
Molecular weight: 55000 Da (gel filtration) [Pyrococcus horikoshii, Methanopyrus kandleri, Pyrobaculum aerophilum]
Names used: 3'-P RNL [Pyrococcus horikoshii, Methanopyrus kandleri, Pyrobaculum aerophilum]

Englert, M.; Xia, S.; Okada, C.; Nakamura, A.; Tanavde, V.; Yao, M.; Eom, S.H.; Konigsberg, W.H.; Soell, D.; Wang, J. Structural and mechanistic insights into guanylylation of RNA-splicing ligase RtcB joining RNA between 3-terminal phosphate and 5-OH (2012), Proc. Natl. Acad. Sci. USA, 109, 15235-15240.
Organisms: Pyrococcus horikoshii, Pyrococcus horikoshii DSM 12428
Protein: rtcB (O59245) [Pyrococcus horikoshii, Pyrococcus horikoshii DSM 12428]
Metals and ions: Mn2+ (the RtcB/Mn2+ structure shows two Mn2+ ions at the active site. The enzyme's substrate-induced GTP binding site and the putative reactive RNA ends are in the vicinity of the binuclear Mn2+ active center) [Pyrococcus horikoshii]
Crystal structure: crystal structures of RtcB in complex with Mn2+ alone and together with a covalently bound GMP, to 1.6 A and 2.3 A resolution, respectively. The RtcB/Mn2+ structure shows two Mn2+ ions at the active site, and an array of sulfate ions nearby that indicate the binding sites of the RNA phosphate backbone. The structure of the RtcB-GMP/Mn2+ complex reveals the detailed geometry of guanylylation of histidine 404. The enzyme's substrate-induced GTP binding site and the putative reactive RNA ends are in the vicinity of the binuclear Mn2+ active center [Pyrococcus horikoshii]
Names used: RNA-splicing ligase [Pyrococcus horikoshii]

Chakravarty, A.K.; Subbotin, R.; Chait, B.T.; Shuman, S. RNA ligase RtcB splices 3-phosphate and 5-OH ends via covalent RtcB-(histidinyl)-GMP and polynucleotide-(3)pp(5)G intermediates (2012), Proc. Natl. Acad. Sci. USA, 109, 6072-6077.
Organisms: Escherichia coli
Protein: rtcB (P46850)
Substrates and products: (ribonucleotide)n-3'-(5'-diphosphoguanosine) + 5'-hydroxy-(ribonucleotide)m -> (ribonucleotide)n+m + GMP; 5'-guanosyl [RNA ligase]-Ntau-phosphono-L-histidine + (ribonucleotide)n-3'-phosphate -> (ribonucleotide)n-3'-(5'-diphosphoguanosine) + [RNA ligase]-L-histidine (substrate for ligation is a 20-mer RNA strand with 5'-OH and 3'-monophosphate ends); GTP + [RNA ligase]-L-histidine -> 5'-guanosyl [RNA ligase]-Ntau-phosphono-L-histidine + diphosphate; RtcB executes a three-step ligation pathway, consisting of reaction of His337 of the enzyme with GTP to form a covalent RtcB-(histidinyl-N)-GMP intermediate, transfer of guanylate to a polynucleotide 3'-phosphate to form a polynucleotide-(3')pp(5')G intermediate, and (iii) attack of a 5'-OH on the N(3')pp(5')G end to form the splice junction. Presence of GTP is required
Variants: H337A (residue His337 is the site of covalent guanylylation, the mutation abolishes 3'-phosphate/5'-OH RNA ligation); H337N (residue His337 is the site of covalent guanylylation, the mutation abolishes 3'-phosphate/5'-OH RNA ligation); H337Q (residue His337 is the site of covalent guanylylation, the mutation abolishes 3'-phosphate/5'-OH RNA ligation)

Desai, K.K.; Beltrame, A.L.; Raines, R.T. Coevolution of RtcB and Archease created a multiple-turnover RNA ligase (2015), RNA, 21, 1866-1872.
Organisms: Thermobifida fusca, Thermus thermophilus
Substrates and products: (ribonucleotide)20-3'-phosphate + 5'-hydroxy-(ribonucleotide)20 + GTP -> (ribonucleotide)40 + GMP + diphosphate (product: overall reaction) [Thermus thermophilus]; (ribonucleotide)20-3'-phosphate + 5'-hydroxy-(ribonucleotide)20 + GTP -> (ribonucleotide)40 + GMP + diphosphate (product: overall reaction, phosphodiester bond synthesis is rate limiting) [Thermobifida fusca]; no cosubstrate: ATP [Thermus thermophilus, Thermobifida fusca]
Metals and ions: Mn2+ (assay in presence of Mn2+) [Thermus thermophilus, Thermobifida fusca]
kcat: 0.0014 s-1 for (ribonucleotide)20-3'-phosphate (pH 7.4, 45°C) [Thermobifida fusca]; 0.0043 s-1 for (ribonucleotide)20-3'-phosphate (pH 7.4, 70°C) [Thermus thermophilus]; 0.0122 s-1 for (ribonucleotide)20-3'-phosphate (pH 7.4, 70°C, presence of archease) [Thermus thermophilus]
Function: physiological function (RtcB from Thermobifida fusca is a single-turnover enzyme that is unable to be converted into a multiple-turnover ligase by archease from other organisms) [Thermobifida fusca]; physiological function (RtcB from Thermus thermophilus displays a strong dependency on Archease for maximal activity and can catalyze multiple turnovers only in the presence of archease. Archease from P. horikoshii can activate Thermus thermophilus RtcB) [Thermus thermophilus]
Cloning: expression in Escherichia coli [Thermobifida fusca]

Maughan, W.; Shuman, S. Distinct contributions of enzymic functional groups to the 2',3'-cyclic phosphodiesterase, 3'-phosphate guanylylation, and 3'-ppG/5'-OH ligation steps of the Escherichia coli RtcB nucleic acid splicing pathway (2016), J. Bacteriol., 198, 1294-1304 .
Organisms: Escherichia coli
Natural substrates and products: (ribonucleotide)n-2',3'-cyclophosphate + 5'-hydroxy-(ribonucleotide)m + GTP + H2O -> (ribonucleotide)n+m + GMP + diphosphate; (ribonucleotide)n-3'-phosphate + 5'-hydroxy-(ribonucleotide)m + GTP -> (ribonucleotide)n+m + GMP + diphosphate
Substrates and products: the enzyme joins RNA 2',3'-cyclic phosphate or RNA 3'-phosphate ends to 5'-OH RNA ends in a multistep pathway whereby the enzyme hydrolyzes RNA 2',3'-cyclic phosphate to RNA 3'-phosphate, transfers GMP from GTP to RNA 3'-phosphate to form to RNAppG, and directs the attack of 5'-OH on RNAppG to form a 3'-5' phosphodiester splice junction
Cofactors: GTP
Metals and ions: Mn2+ (required)
Function: physiological function (the enzyme operates during the unfolded protein response)
Variants: C78A (completely inactive); D75A (the mutation allows cyclic phosphodiester hydrolysis but cripples 3'-phosphate guanylylation); H168A (the mutant shows about 48% of 5'-OH-RNAp ligation activity compared to the wild type enzyme); H185A (the mutant shows 5'-OH-RNAp ligation activity similar to the wild type enzyme); H281A (the mutant is impaired in overall 5'-OH-RNAp and 5'-OH-RNA-2',3'-cyclic phosphate ligation but is able to seal a preguanylylated substrate); H337A (the mutant shows about 1% of 5'-OH-RNAp ligation activity compared to the wild type enzyme); K299A (the mutant shows about 50% of 5'-OH-RNAp ligation activity compared to the wild type enzyme); N167A (the mutant shows about 65% of 5'-OH-RNAp ligation activity compared to the wild type enzyme); R189A (the mutation slows the step of RNAppG/5'-OH RNA sealing by a factor of 200 compared to that with wild type enzyme while decreasing the rate of RNAppG formation by 3fold); R341A (the mutant shows about 10% of 5'-OH-RNAp ligation activity compared to the wild type enzyme); R345A (the mutant shows 5'-OH-RNAp ligation activity similar to the wild type enzyme)
Subunits: x * 40000, SDS-PAGE
Purification: nickel-agarose column chromatography
Names used: rtcB

Ray, A.; Zhang, S.; Rentas, C.; Caldwell, K.A.; Caldwell, G.A. RTCB-1 mediates neuroprotection via XBP-1 mRNA splicing in the unfolded protein response pathway (2014), J. Neurosci., 34, 16076-16085 .
Organisms: Caenorhabditis elegans
Function: malfunction (RNAi knockdown of rtcb-1 lowers endoplasmic reticulum stress response in vivo); metabolism (the enzyme is necessary for xbp-1 mRNA splicing); physiological function (the enzyme protects Caenorhabditis elegans dopamine neurons from age-dependent degeneration induced by human alpha-synuclein or 6-hyroxydopamine)
Names used: Rtcb-1

Popow, J.; Jurkin, J.; Schleiffer, A.; Martinez, J. Analysis of orthologous groups reveals archease and DDX1 as tRNA splicing factors (2014), Nature, 511, 104-107 .
Organisms: Homo sapiens
Natural substrates and products: (ribonucleotide)n-2',3'-cyclophosphate + 5'-hydroxy-(ribonucleotide)m + GTP + H2O -> (ribonucleotide)n+m + GMP + diphosphate; (ribonucleotide)n-3'-phosphate + 5'-hydroxy-(ribonucleotide)m + GTP -> (ribonucleotide)n+m + GMP + diphosphate
Cofactors: GTP
Activators (+): archease (archease stimulates the activity of the human tRNA ligase complex with high efficiency only in the presence of GTP)
Function: physiological function (the enzyme operates during the unfolded protein response)
Source tissue: HEK-293 cell
Variants: E371Q (the mutant shows reduced activity compared to the wild type enzyme); H601Q (the mutant shows reduced activity compared to the wild type enzyme); K52N (the mutant shows reduced activity compared to the wild type enzyme); R557K (the mutant shows reduced activity compared to the wild type enzyme)
Subunits: x * 60000, FLAG-tagged protein, SDS-PAGE
Names used: rtcB (subunit of tRNA splicing ligase, also known as HSPC117, C22orf28, FAAP, or D10Wsu52e); tRNA splicing ligase

Peach, S.E.; York, K.; Hesselberth, J.R. Global analysis of RNA cleavage by 5-hydroxyl RNA sequencing (2015), Nucleic Acids Res., 43, e108 .
Organisms: Escherichia coli
Natural substrates and products: (ribonucleotide)n-2',3'-cyclophosphate + 5'-hydroxy-(ribonucleotide)m + GTP + H2O -> (ribonucleotide)n+m + GMP + diphosphate; (ribonucleotide)n-3'-phosphate + 5'-hydroxy-(ribonucleotide)m + GTP -> (ribonucleotide)n+m + GMP + diphosphate
Function: physiological function (the enzyme operates during the unfolded protein response)
Subunits: x * 50000, SDS-PAGE
Cloning: expressed in Escherichia coli BL21(DE3) cells
Purification: Ni-NTA column chromatography, and HiTrap heparin column chromatography
Names used: RtcB RNA ligase

Remus, B.S.; Goldgur, Y.; Shuman, S. Structural basis for the GTP specificity of the RNA kinase domain of fungal tRNA ligase (2017), Nucleic Acids Res., 45, 12945-12953 .
Organisms: Candida albicans
Natural substrates and products: (ribonucleotide)n-2',3'-cyclophosphate + 5'-hydroxy-(ribonucleotide)m + GTP + H2O -> (ribonucleotide)n+m + GMP + diphosphate; (ribonucleotide)n-3'-phosphate + 5'-hydroxy-(ribonucleotide)m + GTP -> (ribonucleotide)n+m + GMP + diphosphate
Substrates and products: (ribonucleotide)n-3'-phosphate + 5'-hydroxy-(ribonucleotide)m + 2-aminopurine-riboside-5'-triphosphate -> (ribonucleotide)n+m + 2-aminopurine-riboside-5'-monophosphate + diphosphate (about 20% activity with 0.1 mM 2-aminopurine triphosphate compared to GTP); (ribonucleotide)n-3'-phosphate + 5'-hydroxy-(ribonucleotide)m + 2-mercaptopurine-riboside-5'-triphosphate -> (ribonucleotide)n+m + 2-mercaptopurine-riboside-5'-monophosphate + diphosphate (about 25% activity with 0.1 mM 2-mercaptopurine triphosphate compared to GTP); (ribonucleotide)n-3'-phosphate + 5'-hydroxy-(ribonucleotide)m + 6-chloropurine-riboside-5'-triphosphate -> (ribonucleotide)n+m + 6-chloropurine-riboside-5'-monophosphate + diphosphate (about 1% activity with 0.1 mM 6-chloropurine triphosphate compared to GTP); (ribonucleotide)n-3'-phosphate + 5'-hydroxy-(ribonucleotide)m + 6-O-methylguanosine triphosphate -> (ribonucleotide)n+m + 6-O-methylguanosine phosphate + diphosphate (about 45% activity with 0.1 mM 6-O-methyl triphosphate compared to GTP); (ribonucleotide)n-3'-phosphate + 5'-hydroxy-(ribonucleotide)m + ATP -> (ribonucleotide)n+m + AMP + diphosphate (about 22% activity with 0.1 mM ATP compared to GTP); (ribonucleotide)n-3'-phosphate + 5'-hydroxy-(ribonucleotide)m + CTP -> (ribonucleotide)n+m + CMP + diphosphate (about 18% activity with 0.1 mM CTP compared to GTP); (ribonucleotide)n-3'-phosphate + 5'-hydroxy-(ribonucleotide)m + GTP -> (ribonucleotide)n+m + GMP + diphosphate (100% activity with 0.01 mM GTP); (ribonucleotide)n-3'-phosphate + 5'-hydroxy-(ribonucleotide)m + ITP -> (ribonucleotide)n+m + IMP + diphosphate (about 75% activity with 0.1 mM ITP compared to GTP); (ribonucleotide)n-3'-phosphate + 5'-hydroxy-(ribonucleotide)m + UTP -> (ribonucleotide)n+m + UMP + diphosphate (about 85% activity with 0.1 mM UTP compared to GTP); ATP and CTP are at least 3 orders of magnitude less effective as phosphate donors compared to GTP
Cofactors: GTP
Metals and ions: Mg2+ (required)
Function: physiological function (fungal tRNA ligase Trl1 is an essential enzyme that repairs RNA breaks with 2',3'-cyclic-PO4 and 5'-OH ends inflicted during tRNA splicing and noncanonical mRNA splicing in the fungal unfolded protein response)
Crystal structure: in complex with GDP and Mg2+, sitting drop vapor diffusion method, using 0.2 M sodium dihydrogen phosphate, 20% (w/v) PEG3350
Cloning: expressed in Escherichia coli BL21-CodonPlus(DE3) cells
Purification: nickel affinity column chromatography and gel filtration
Names used: Trl1